MetaCyc pathway: paromamine biosynthesis II

6 reactions in ModelSEED biochemistry, ordered through shared intermediates.

1. rxn14008 | D-glucose-6-phosphate phosphate-lyase (2-deoxy-scyllo-inosose-forming) | D-glucose-6-phosphate => Phosphate + 2-Deoxyinosose | EC 4.2.3.-, 4.2.3.124
2. rxn15844 | L-glutamine:2-deoxy-scyllo-inosose aminotransferase | L-Glutamine + 2-Deoxyinosose <=> 2-Oxoglutaramate + 2-Deoxy-scyllo-inosamine | EC 2.6.1.-, 2.6.1.100
3. rxn15847 | 2-deoxy-scyllo-inosamine:S-adenosyl-L-methionine oxidoreductase (S-adenosyl-L-methionine cleaving) | S-Adenosyl-L-methionine + 2-Deoxy-scyllo-inosamine => L-Methionine + H+ + 5'-Deoxyadenosine + 2-Deoxy-3-keto-scyllo-inosamine | EC 1.1.-.-, 1.1.99.-, 1.1.99.38
4. rxn15845 | L-glutamine:3-amino-2,3-dideoxy-scyllo-inosose aminotransferase | L-Glutamine + 2-Deoxy-3-keto-scyllo-inosamine <=> 2-Oxoglutaramate + 2-Deoxystreptamine | EC 2.6.1.-, 2.6.1.101
5. rxn15848 | UDP-N-acetyl-D-glucosamine:2-deoxystreptamine N-acetyl-D-glucosaminyltransferase | UDP-N-acetylglucosamine + 2-Deoxystreptamine <=> UDP + H+ + 2'-N-Acetylparomamine | EC 2.4.1.-, 2.4.1.283
6. rxn15849 | 2'-N-acetylparomamine acetylhydrolase | H2O + 2'-N-Acetylparomamine => Acetate + H+ + Paromamine | EC 3.5.1.-, 3.5.1.112

Classes: Paromamine Biosynthesis; Antibiotic Biosynthesis; Secondary Metabolite Biosynthesis

Contained in: superpathway of butirocin biosynthesis